Reaction: Geranyl diphosphate <=> Car-3-ene + Diphosphate
KEGG reaction R08395

Equation
Geranyl diphosphate <=> Car-3-ene + Diphosphate

Compounds
Diphosphate (C00013, H4P2O7)
Geranyl diphosphate (C00341, C10H20O7P2)
Car-3-ene (C09839, C10H16)

Substrate-product pairs
Geranyl diphosphate / Car-3-ene (RC02165)

Pathways
Biosynthesis of secondary metabolites (map01110)
